MNXR172783: reaction in the MetaNetX namespace

Reaction: 5alpha-androstane-3beta,17beta-diol (MNXM1107882) + NADP(+) (MNXM5) = 5alpha-Androstane-3beta-ol-17-one (MNXM166583) + NADPH (MNXM738702)
Not balanced or not checked.
Compounds:
- 5alpha-androstane-3beta,17beta-diol (MNXM1107882; chebi:18329), C19H32O2, charge 0, SMILES C[C@]12CC[C@H](O)C[C@@H]1CC[C@@H]1[C@@H]2CC[C@]2(C)[C@@H](O)CC[C@@H]12
- NADP(+) (MNXM5; chebi:58349), C21H25N7O17P3, charge -3, SMILES NC(=O)C1=CC=C[N+]([C@@H]2O[C@H](COP(=O)([O-])OP(=O)([O-])OC[C@H]3O[C@@H](N4C=NC5=C4N=CN=C5N)[C@H](OP(=O)([O-])[O-])[C@@H]3O)[C@@H](O)[C@H]2O)=C1
- 5alpha-Androstane-3beta-ol-17-one (MNXM166583; sabiorkM:26782)
- NADPH (MNXM738702; chebi:57783), C21H26N7O17P3, charge -4, SMILES NC(=O)C1=CN([C@@H]2O[C@H](COP(=O)([O-])OP(=O)([O-])OC[C@H]3O[C@@H](N4C=NC5=C4N=CN=C5N)[C@H](OP(=O)([O-])[O-])[C@@H]3O)[C@@H](O)[C@H]2O)C=CC1
EC numbers: 1.1.1

The same reaction in each source database:
- SABIO-RK 14989: H+ + NADPH + 5alpha-Androstane-3beta-ol-17-one = NADP+ + 3beta-Androstanediol
